6-deoxo-28-nortyphasterol (cpd39722) in ModelSEED biochemistry

formula C27H48O3, charge 0; SMILES CC(C)C[C@@H](O)[C@H](O)[C@@H](C)[C@H]1CC[C@H]2[C@@H]3CC[C@H]4C[C@H](O)CC[C@]4(C)[C@H]3CC[C@]12C; InChIKey FHSVMYDBGPVTTJ-RXZLMXHMSA-N

Synonyms: 6-deoxo-28-norTY

MetaCyc CPD-25322; ChEBI 188992

Consumed in:
- 2 O2 + 6-deoxo-28-nortyphasterol + 2 reduced [NADPH--hemoprotein reductase] <=> 3 H2O + 2 H+ + 28-nortyphasterol + 2 oxidized [NADPH--hemoprotein reductase] (rxn56864)
- O2 + 6-deoxo-28-nortyphasterol + reduced [NADPH--hemoprotein reductase] <=> H2O + H+ + 6alpha-hydroxy-28-nortyphasterol + oxidized [NADPH--hemoprotein reductase] (rxn56865)
- Acceptor + 6-deoxo-28-nortyphasterol <=> Donor-H2 + 3-dehydro-6-deoxo-28-norteasterone (rxn58674)
- O2 + Reduced flavin + 6-deoxo-28-nortyphasterol <=> H2O + H+ + Flavin + 6-deoxo-28-norcastasterone (rxn60720)